MNXR180229: RXN-9262

Reaction: umbelliferone (MNXM2293) + H2O (WATER) = esculetin (MNXM8593)
Not balanced or not checked.
Compounds:
- umbelliferone (MNXM2293; chebi:27510), C9H6O3, charge 0, SMILES O=C1C=CC2=CC=C(O)C=C2O1
- H2O (WATER; mnx:WATER), H2O, charge 0, SMILES [H]O[H]
- esculetin (MNXM8593; chebi:490095), C9H6O4, charge 0, SMILES O=C1C=CC2=CC(O)=C(O)C=C2O1

The same reaction in each source database:
- ModelSEED rxn32897 (RXN-9262; rxn1389_x): H2O + Umbelliferone = 2 H+ + Esculetin
- ModelSEED rxn32903 (RXN-9262; rxn1389_c): H2O + Umbelliferone = 2 H+ + Esculetin
- ModelSEED rxn32906 (RXN-9262; rxn1389_m): H2O + Umbelliferone = 2 H+ + Esculetin
